(2Z,6Z)-farnesyl diphosphate = (E)-alpha-bisabolene + diphosphate
Rhea reaction RHEA:68472

Left side:
- (2Z,6Z)-farnesyl diphosphate [2-cis,6-cis-farnesyl diphosphate(3−)]: CHEBI:60374; formula C15H25O7P2, charge -3; SMILES CC(C)=CCC/C(C)=C\CC/C(C)=C\COP(=O)([O-])OP(=O)([O-])[O-]
Right side:
- (E)-alpha-bisabolene [(E)-α-bisabolene]: CHEBI:49242; formula C15H24, charge 0; SMILES CC(C)=CC/C=C(\C)C1CC=C(C)CC1
- diphosphate [diphosphate(3−)]: CHEBI:33019; formula HO7P2, charge -3; SMILES O=P([O-])([O-])OP(=O)([O-])O
Reaction SMILES (left to right): CC(C)=CCC/C(C)=C\CC/C(C)=C\COP(=O)([O-])OP(=O)([O-])[O-]>>CC(C)=CC/C=C(\C)C1CC=C(C)CC1.O=P([O-])([O-])OP(=O)([O-])O
Status: approved, chemically balanced.

Enzymes curated in Swiss-Prot (2 proteins, 2 organisms):
- Solanum habrochaites (Wild tomato) (Lycopersicon hirsutum): TPS14b, Sesquiterpene synthase 14b (G8H5N1; physiological direction left-to-right; experimental; PMID:21818683)
- Solanum lycopersicum (Tomato) (Lycopersicon esculentum): TPS14, Sesquiterpene synthase 14 (G5CV54; physiological direction left-to-right; experimental; PMID:21813655)

Literature: PMID:21818683, PMID:26936952
